Organism: Drosophila melanogaster (Fruit fly)

Sub-pathway: N(1)-(5-phospho-D-ribosyl)glycinamide from 5-phospho-alpha-D-ribose 1-diphosphate
Step 1 of 2: Amidophosphoribosyltransferase, gene Prat, UniProt Q27601, EC 2.4.2.14
  5-phospho-alpha-D-ribose 1-diphosphate + L-glutamine + H2O => 5-phospho-beta-D-ribosylamine + L-glutamate + diphosphate [RHEA:14905] PMID:8150282
  Cofactors: Mg(2+), [4Fe-4S] cluster
  Evidence for the pathway: curator inference (PMID:8150282)
Step 2 of 2: Trifunctional purine biosynthetic protein adenosine-3, gene Gart, UniProt P00967, EC 6.3.4.13, 6.3.3.1, 2.1.2.2
  5-phospho-beta-D-ribosylamine + glycine + ATP => N(1)-(5-phospho-beta-D-ribosyl)glycinamide + ADP + phosphate + H(+) [RHEA:17453] PMID:3086869
  2-formamido-N(1)-(5-O-phospho-beta-D-ribosyl)acetamidine + ATP => 5-amino-1-(5-phospho-beta-D-ribosyl)imidazole + ADP + phosphate + H(+) [RHEA:23032] PMID:3086869
  N(1)-(5-phospho-beta-D-ribosyl)glycinamide + (6R)-10-formyltetrahydrofolate => N(2)-formyl-N(1)-(5-phospho-beta-D-ribosyl)glycinamide + (6S)-5,6,7,8-tetrahydrofolate + H(+) [RHEA:15053] PMID:3086869
  Cofactors: Mg(2+), Mn(2+)
  Function: Trifunctional enzyme that catalyzes three distinct reactions as part of the 'de novo' inosine monophosphate biosynthetic pathway.
  Evidence for the pathway: experimental (PMID:3086869)

Sub-pathway: N(2)-formyl-N(1)-(5-phospho-D-ribosyl)glycinamide from N(1)-(5-phospho-D-ribosyl)glycinamide (10-formyl THF route)
Step 1 of 1: Trifunctional purine biosynthetic protein adenosine-3, gene Gart, UniProt P00967, EC 6.3.4.13, 6.3.3.1, 2.1.2.2
  5-phospho-beta-D-ribosylamine + glycine + ATP => N(1)-(5-phospho-beta-D-ribosyl)glycinamide + ADP + phosphate + H(+) [RHEA:17453] PMID:3086869
  2-formamido-N(1)-(5-O-phospho-beta-D-ribosyl)acetamidine + ATP => 5-amino-1-(5-phospho-beta-D-ribosyl)imidazole + ADP + phosphate + H(+) [RHEA:23032] PMID:3086869
  N(1)-(5-phospho-beta-D-ribosyl)glycinamide + (6R)-10-formyltetrahydrofolate => N(2)-formyl-N(1)-(5-phospho-beta-D-ribosyl)glycinamide + (6S)-5,6,7,8-tetrahydrofolate + H(+) [RHEA:15053] PMID:3086869
  Cofactors: Mg(2+), Mn(2+)
  Function: Trifunctional enzyme that catalyzes three distinct reactions as part of the 'de novo' inosine monophosphate biosynthetic pathway.
  Evidence for the pathway: experimental (PMID:3086869)

Sub-pathway: 5-amino-1-(5-phospho-D-ribosyl)imidazole from N(2)-formyl-N(1)-(5-phospho-D-ribosyl)glycinamide
Step 1 of 2: Phosphoribosylformylglycinamidine synthase, gene Pfas, UniProt P35421, EC 6.3.5.3
  N(2)-formyl-N(1)-(5-phospho-beta-D-ribosyl)glycinamide + L-glutamine + ATP + H2O = 2-formamido-N(1)-(5-O-phospho-beta-D-ribosyl)acetamidine + L-glutamate + ADP + phosphate + H(+) [RHEA:17129] PMID:3086869
  Evidence for the pathway: experimental (PMID:3086869)
Step 2 of 2: Trifunctional purine biosynthetic protein adenosine-3, gene Gart, UniProt P00967, EC 6.3.4.13, 6.3.3.1, 2.1.2.2
  5-phospho-beta-D-ribosylamine + glycine + ATP => N(1)-(5-phospho-beta-D-ribosyl)glycinamide + ADP + phosphate + H(+) [RHEA:17453] PMID:3086869
  2-formamido-N(1)-(5-O-phospho-beta-D-ribosyl)acetamidine + ATP => 5-amino-1-(5-phospho-beta-D-ribosyl)imidazole + ADP + phosphate + H(+) [RHEA:23032] PMID:3086869
  N(1)-(5-phospho-beta-D-ribosyl)glycinamide + (6R)-10-formyltetrahydrofolate => N(2)-formyl-N(1)-(5-phospho-beta-D-ribosyl)glycinamide + (6S)-5,6,7,8-tetrahydrofolate + H(+) [RHEA:15053] PMID:3086869
  Cofactors: Mg(2+), Mn(2+)
  Function: Trifunctional enzyme that catalyzes three distinct reactions as part of the 'de novo' inosine monophosphate biosynthetic pathway.
  Evidence for the pathway: experimental (PMID:3086869)

Sub-pathway: 5-amino-1-(5-phospho-D-ribosyl)imidazole-4-carboxylate from 5-amino-1-(5-phospho-D-ribosyl)imidazole (carboxylase route)
Step 1 of 1: Bifunctional phosphoribosylaminoimidazole carboxylase/phosphoribosylaminoimidazole succinocarboxamide synthetase, gene Paics, UniProt Q9I7S8, EC 6.3.2.6, 4.1.1.21
  5-amino-1-(5-phospho-D-ribosyl)imidazole-4-carboxylate + L-aspartate + ATP => (2S)-2-[5-amino-1-(5-phospho-beta-D-ribosyl)imidazole-4-carboxamido]succinate + ADP + phosphate + 2 H(+) [RHEA:22628] PMID:10757766
  5-amino-1-(5-phospho-beta-D-ribosyl)imidazole + CO2 => 5-amino-1-(5-phospho-D-ribosyl)imidazole-4-carboxylate + H(+) [RHEA:10792] PMID:10757766
  Evidence for the pathway: by similarity

Sub-pathway: 5-amino-1-(5-phospho-D-ribosyl)imidazole-4-carboxamide from 5-amino-1-(5-phospho-D-ribosyl)imidazole-4-carboxylate
Step 1 of 2: Bifunctional phosphoribosylaminoimidazole carboxylase/phosphoribosylaminoimidazole succinocarboxamide synthetase, gene Paics, UniProt Q9I7S8, EC 6.3.2.6, 4.1.1.21
  5-amino-1-(5-phospho-D-ribosyl)imidazole-4-carboxylate + L-aspartate + ATP => (2S)-2-[5-amino-1-(5-phospho-beta-D-ribosyl)imidazole-4-carboxamido]succinate + ADP + phosphate + 2 H(+) [RHEA:22628] PMID:10757766
  5-amino-1-(5-phospho-beta-D-ribosyl)imidazole + CO2 => 5-amino-1-(5-phospho-D-ribosyl)imidazole-4-carboxylate + H(+) [RHEA:10792] PMID:10757766
  Function: Bifunctional phosphoribosylaminoimidazole carboxylase and phosphoribosylaminoimidazole succinocarboxamide synthetase catalyzing two reactions of the de novo purine biosynthetic pathway.
  Evidence for the pathway: by similarity

Pathway: IMP biosynthesis via de novo pathway (purine metabolism) in Drosophila melanogaster (Fruit fly).
